PMID:32467224 mouse
Organism: Mus musculus
Type: Gene Ontology causal activity model

Activities:
1. activity of Hdac3 [direct assay: PMID 32467224]
   occurs in: embryo [PMID 32467224]

2. activity of Hdac3 [direct assay: PMID 32467224]
   occurs in: epidermis [PMID 32467224]

3. activity of Hdac3 [mutant phenotype: PMID 32467224]
   part of: in utero embryonic development [PMID 32467224]

4. activity of Hdac3 [mutant phenotype: PMID 32467224]
   part of: establishment of skin barrier (occurs in embryo) [PMID 32467224]

5. activity of Hdac3 [mutant phenotype: PMID 32467224]
   part of: cornified envelope assembly [PMID 32467224]

6. activity of Hdac3 [mutant phenotype: PMID 32467224]
   part of: epidermis development (occurs in epidermis cornified layer) [PMID 32467224]

7. activity of Ncor1 [genetic interaction: PMID 32467224]
   part of: in utero embryonic development [PMID 32467224]

8. activity of Ncor2 [genetic interaction: PMID 32467224]
   part of: in utero embryonic development [PMID 32467224]

9. activity of Ncor1 [genetic interaction: PMID 32467224]
   part of: establishment of skin barrier [PMID 32467224]

10. activity of Ncor2 [genetic interaction: PMID 32467224]
   part of: establishment of skin barrier [PMID 32467224]

11. activity of Ncor1 [genetic interaction: PMID 32467224]
   part of: protein stabilization (input Hdac3) [PMID 32467224]

12. activity of Ncor2 [genetic interaction: PMID 32467224]
   part of: protein stabilization (input Hdac3) [PMID 32467224]

13. activity of Ncor1 [genetic interaction: PMID 32467224]
   part of: epidermis development [PMID 32467224]

14. activity of Ncor2 [genetic interaction: PMID 32467224]
   part of: epidermis development [PMID 32467224]

15. activity of Hdac3 [mutant phenotype: PMID 32467224]
   part of: gene expression [PMID 32467224]

16. activity of Ncor1 [genetic interaction: PMID 32467224]
   part of: gene expression [PMID 32467224]

17. activity of Ncor2 [genetic interaction: PMID 32467224]
   part of: gene expression [PMID 32467224]

18. activity of Ncor1 [genetic interaction: PMID 32467224]
   part of: protein stabilization (input Hdac3) [PMID 32467224]

19. activity of Ncor2 [genetic interaction: PMID 32467224]
   part of: protein stabilization (input Hdac3) [PMID 32467224]

20. activity of Klf4 [mutant phenotype: PMID 32467224]
   part of: establishment of skin barrier [PMID 32467224]

21. activity of Klf4 [mutant phenotype: PMID 32467224]
   part of: epidermis development [PMID 32467224]

22. activity of Klf4 [mutant phenotype: PMID 32467224]
   part of: gene expression [PMID 32467224]

23. protein binding, enabled by Hdac3 [physical interaction: PMID 32467224]
   occurs in: nucleus [PMID 32467224]

24. protein binding, enabled by Klf4 [physical interaction: PMID 32467224]
   occurs in: nucleus [PMID 32467224]

25. chromatin DNA binding, enabled by Hdac3 [direct assay: PMID 32467224]

26. chromatin DNA binding, enabled by Klf4 [direct assay: PMID 32467224]

Gene products: Hdac3, Klf4, Ncor1, Ncor2